RHEA:76747: hexadecane + reduced [NADPH--hemoprotein reductase] + O2 = 9-hexadecanol + oxidized [NADPH--hemoprotein reductase] + H2O + H(+)

Participants:
- hexadecane: CHEBI:45296; formula C16H34, charge 0; SMILES CCCCCCCCCCCCCCCC
- reduced [NADPH--hemoprotein reductase]: GENERIC:11964; reactive part FMNH2 (CHEBI:57618)
- O2 [dioxygen]: CHEBI:15379; formula O2, charge 0; SMILES O=O
- 9-hexadecanol [hexadecan-8-ol]: CHEBI:197398; formula C16H34O, charge 0; SMILES CCCCCCCCC(O)CCCCCCC
- oxidized [NADPH--hemoprotein reductase]: GENERIC:11965; reactive part FMN (CHEBI:58210)
- H2O [water]: CHEBI:15377; formula H2O, charge 0; SMILES O
- H(+) [hydron]: CHEBI:15378; formula H, charge 1; SMILES [H+]
Reaction SMILES (left to right): CCCCCCCCCCCCCCCC.CC1=C(C)C=C2C(=C1)NC1=C(NC(=O)NC1=O)N2C[C@H](O)[C@H](O)[C@H](O)COP(=O)([O-])[O-].O=O>>CCCCCCCCC(O)CCCCCCC.CC1=C(C)C=C2C(=C1)/N=C1/C(=O)[N-]C(=O)N=C1N2C[C@H](O)[C@H](O)[C@H](O)COP(=O)([O-])[O-].[H]O[H].[H+]
Status: approved, chemically balanced.

Enzymes curated in Swiss-Prot (1 proteins, 1 organisms):
- Aspergillus terreus (strain NIH 2624 / FGSC A1156): CYP505E3, Self-sufficient cytochrome P450 monooxygenase CYP505E3 (Q0D1W9; physiological direction left-to-right; experimental; PMID:32147902)

Literature: PMID:32147902
